# Lycorine
KEGG compound C08532

Properties:
  Formula: C16H17NO4
  Exact mass: 287.1158
  Mol weight: 287.31

Reactions:
  Caranine <=> Lycorine (R11753)

Pathways:
  Isoquinoline alkaloid biosynthesis (map00950)
  Biosynthesis of alkaloids derived from shikimate pathway (map01063)

Classification:
  Phytochemical compounds > Alkaloids > Alkaloids derived from tyrosine > Isoquinoline alkaloids
  Natural toxins > Phytotoxins > Alkaloids > Isoquinoline alkaloids

Cross-references:
  CAS: 476-28-8
  PubChem: 10725
  ChEBI: 6601
  KNApSAcK: C00001576
  PDB-CCD: 3KD[PDBj]
  J-GLOBAL: J5.973K
